Reactions recorded in ECMDB (Escherichia coli K-12 MG1655)

gamma-Glutamyl-L-putrescine + Water + Oxygen <=> gamma-Glutamyl-gamma-butyraldehyde + Ammonia + Hydrogen peroxide
Sedoheptulose 7-phosphate + D-Glyceraldehyde 3-phosphate <=> D-Erythrose 4-phosphate + beta-D-Fructose 6-phosphate
7-Aminomethyl-7-carbaguanine + NADP <=> 7-Cyano-7-carbaguanine + NADPH + 2 Hydrogen ion
FAD + Octanoyl-CoA <=> FADH2 + (2E)-Octenoyl-CoA
Peptide-L-methionine + Thioredoxin disulfide + Water <=> Peptide-L-methionine (R)-S-oxide + Thioredoxin
alpha-Ketoglutarate + L-Alanine <=> L-Glutamate + Pyruvic acid
1-Acyl-sn-glycero-3-phosphocholine + Water <=> Glycerophosphocholine + Carboxylate
Hydrogen ion + Orotidylic acid <=> Carbon dioxide + Uridine 5'-monophosphate
Acetoacetyl-ACP + Hydrogen ion + NADPH <=> (3R)-3-Hydroxyacyl-[acyl-carrier protein] + NADP (PMID 21988831)
Trinitrotoluene + 2 NADPH + 2 Hydrogen ion <=> 4-Hydroxylamino-2,6-dinitrotoluene + 2 NADP + Water
Adenosine triphosphate + 5-Thymidylic acid <=> ADP + dTDP
Adenosine triphosphate + dUMP <=> ADP + dUDP
4-Amino-4-deoxychorismate <=> p-Aminobenzoic acid + Hydrogen ion + Pyruvic acid
(3R)-3-Hydroxybutanoyl-[acyl-carrier protein] + NADP <=> Acetoacetyl-[acp] + NADPH + Hydrogen ion
Malonyl-CoA + Acyl-carrier protein <=> Coenzyme A + Malonyl-[acyl-carrier protein]
Glycerol 3-phosphate + Acyl-CoA <=> 1-Acyl-sn-glycerol 3-phosphate + Coenzyme A
Hydrogen ion + NADPH + UDP-N-Acetyl-3-(1-carboxyvinyl)-D-glucosamine <=> NADP + UDP-N-Acetylmuraminate
UDP-N-Acetylmuraminate + NAD <=> UDP-N-Acetyl-3-(1-carboxyvinyl)-D-glucosamine + NADH + Hydrogen ion
Cytidine triphosphate + 3-Deoxy-D-manno-octulosonate <=> CMP-3-Deoxy-D-manno-octulosonate + Pyrophosphate
Hydrogen ion + NADPH + 3 -Oxo-glutaryl-[acyl-carrier protein] methyl ester => 3 -Hydroxyglutaryl-[acyl-carrier protein] methyl ester + NADP (PMID 21988831)
Adenosine triphosphate + 2,3,2',3'-Tetrakis(3-hydroxytetradecanoyl)-D-glucosaminyl-1,6-beta-D-glucosamine 1-phosphate <=> ADP + 2,3,2'3'-Tetrakis(3-hydroxytetradecanoyl)-D-glucosaminyl-1,6-beta-D-glucosamine 1,4'-bisphosphate
Chitobiose + Water <=> 2 N-Acetyl-D-glucosamine
4,5-Dihydroorotic acid + Fumaric acid <=> Orotic acid + Succinic acid
4,5-Dihydroorotic acid + Quinone <=> Orotic acid + Hydroquinone
trans-2,3-Dehydroacyl-CoA + NADP <=> trans,trans-2,3,4,5-Tetradehydroacyl-CoA + NADPH + Hydrogen ion
L-Glutamine + Water + Phosphoribosyl pyrophosphate <=> L-Glutamate + Pyrophosphate + 5-Phosphoribosylamine
5-Phosphoribosylamine + Pyrophosphate + L-Glutamate <=> L-Glutamine + Phosphoribosyl pyrophosphate + Water
Adenosine triphosphate + 7,8-Dihydropteroic acid + L-Glutamate <=> ADP + Dihydrofolic acid + Hydrogen ion + Phosphate
L-Aspartate-semialdehyde + NADP + Phosphate <=> L-Aspartyl-4-phosphate + Hydrogen ion + NADPH
Hydrogen ion + NADPH + 3 -Oxo-pimeloyl-[acyl-carrier protein] methyl ester => 3 -Hydroxypimeloyl-[acyl-carrier protein] methyl ester + NADP (PMID 21988831)
3-Isopropylmalate + NAD => 2-Isopropyl-3-oxosuccinate + Hydrogen ion + NADH
3-Isopropylmalate <=> Isopropylmaleate + Water
tRNA(Glu) + L-Glutamate + Adenosine triphosphate <=> L-Glutamyl-tRNA(Glu) + Pyrophosphate + Adenosine monophosphate
alpha-Ketoglutarate + L-Phenylalanine <=> L-Glutamate + Phenylpyruvic acid
Adenosine triphosphate + Uridine 5'-monophosphate <=> ADP + Uridine 5'-diphosphate
Hydrogen ion + Prephenate => Carbon dioxide + Water + Phenylpyruvic acid
L-Glutamate + 2-Oxo-3-hydroxy-4-phosphobutanoic acid <=> alpha-Ketoglutarate + O-Phospho-4-hydroxy-L-threonine
2-Octaprenyl-6-hydroxyphenol + S-Adenosylmethionine => 2-Octaprenyl-6-methoxyphenol + S-Adenosylhomocysteine + Hydrogen ion
6-Phosphonoglucono-D-lactone + Water <=> 6-Phosphogluconic acid + Hydrogen ion
Hydrogen ion + cis-hexadec-9-enoyl-[acyl-carrier protein] (n-C16:1) + Malonyl-[acyl-carrier protein] => 3 -oxo-cis-vacc-11-enoyl-[acyl-carrier protein] + acyl carrier protein + Carbon dioxide (PMID 21988831)
6-Phosphonoglucono-D-lactone + Water <=> 6-Phosphogluconic acid
beta-D-Glucose 6-phosphate + NADP <=> 6-Phosphonoglucono-D-lactone + NADPH + Hydrogen ion
Adenosine triphosphate + b-D-Glucose <=> ADP + beta-D-Glucose 6-phosphate
6-Phosphogluconic acid <=> 2-Keto-3-deoxy-6-phosphogluconic acid + Water
Dihydroneopterin triphosphate + 3 Water <=> 7,8-Dihydroneopterin + 3 Phosphate
Adenosine triphosphate + Coenzyme A + Hydrogen ion + Palmitic acid => Adenosine monophosphate + Palmityl-CoA + Pyrophosphate
ADP-D-Glycero-D-manno-heptose <=> ADP-L-Glycero-D-manno-heptose
D-Serine <=> Pyruvic acid + Ammonia
N-Acetylmuramoyl-Ala + Water <=> N-Acetyl-D-muramoate + L-Alanine
alpha-D-Ribose 1-methylphosphonate 5-triphosphate + Water <=> alpha-D-Ribose 1-methylphosphonate 5-phosphate + Pyrophosphate
4-Amino-4-deoxychorismate <=> p-Aminobenzoic acid + Hydrogen ion + Pyruvic acid (R05553; PMID 22102590, 21988831)
Adenosine triphosphate + Methylphosphonate <=> alpha-D-Ribose 1-methylphosphonate 5-triphosphate + Adenine
alpha-D-Ribose 1-methylphosphonate 5-phosphate <=> alpha-D-Ribose 1,2-cyclic phosphate 5-phosphate + Methane
Alkanesulfonate + FMNH + Oxygen <=> Aldehyde + Flavin Mononucleotide + Sulfite + Water
Flavin Mononucleotide + Hydrogen ion + NADH => FMNH + NAD
L-Malic acid + FAD <=> FADH2 + Oxalacetic acid
L-Malic acid + Quinone <=> Oxalacetic acid + Hydroquinone
L-Malic acid + NAD => Carbon dioxide + NADH + Pyruvic acid
Adenosine triphosphate + L-Methionine + tRNA(Met) <=> Adenosine monophosphate + Pyrophosphate + L-Methionyl-tRNA
Glutathione + Pyruvaldehyde <=> S-Lactoylglutathione